Neuromedin N (Homo sapiens): relations recorded in Recon X
These relations were computed from reaction records, so a cited paper may support only one of the underlying steps.

Neuromedin N is produced from L-leucine [PMID 1309362]; Neuromedin N (1-4) [PMID 1309362].
Neuromedin N is used to produce L-leucine [PMID 1309362]; Neuromedin N (1-4) [PMID 1309362].